MNXR145233: 3-hydroxy-1-pyrroline-5-carboxylate dehydrogenase

Reaction: NADH (MNXM10) + 4-Hydroxy-L-glutamate (MNXM733012) = (3R,5S)-1-pyrroline-3-hydroxy-5-carboxylate (MNXM1372469) + NAD(+) (MNXM8) + 2 H2O (WATER)
Not balanced or not checked.
Compounds:
- NADH (MNXM10; chebi:57945), C21H27N7O14P2, charge -2, SMILES NC(=O)C1=CN([C@@H]2O[C@H](COP(=O)([O-])OP(=O)([O-])OC[C@H]3O[C@@H](N4C=NC5=C4N=CN=C5N)[C@H](O)[C@@H]3O)[C@@H](O)[C@H]2O)C=CC1
- 4-Hydroxy-L-glutamate (MNXM733012; biggM:4hglu)
- (3R,5S)-1-pyrroline-3-hydroxy-5-carboxylate (MNXM1372469; chebi:62612), C5H6NO3, charge -1, SMILES O=C([O-])[C@@H]1C[C@@H](O)C=N1
- NAD(+) (MNXM8; chebi:57540), C21H26N7O14P2, charge -1, SMILES NC(=O)C1=CC=C[N+]([C@@H]2O[C@H](COP(=O)([O-])OP(=O)([O-])OC[C@H]3O[C@@H](N4C=NC5=C4N=CN=C5N)[C@H](O)[C@@H]3O)[C@@H](O)[C@H]2O)=C1
- H2O (WATER; mnx:WATER), H2O, charge 0, SMILES [H]O[H]
EC numbers: 1.5.1.12 (Transferred entry: 1.2.1.88)

The same reaction in each source database:
- BiGG HP5CD (3-hydroxy-1-pyrroline-5-carboxylate dehydrogenase): 2 H+ + Nicotinamide adenine dinucleotide - reduced + 4-Hydroxy-L-glutamate = 2 H2O H2O + Nicotinamide adenine dinucleotide + L 1 Pyrroline 3 hydroxy 5 carboxylate C5H6NO3
- BiGG HP5CD_1 (3 hydroxy 1 pyrroline 5 carboxylate dehydrogenase): H+ + Nicotinamide adenine dinucleotide - reduced + 4-Hydroxy-L-glutamate = 2 H2O H2O + Nicotinamide adenine dinucleotide + L 1 Pyrroline 3 hydroxy 5 carboxylate C5H6NO3
